Imidazoles
Homo sapiens, Comparative Toxicogenomics Database, MeSH D007093

Imidazoles analog results in decreased activity of protein:
- PTGS2 (PMID 16190777)

Interactions in context:
- Imidazoles inhibits the reaction [6-(4-chlorophenyl)imidazo(2,1-b)(1,3)thiazole-5-carbaldehyde O-(3,4-dichlorobenzyl)oxime results in increased expression of CYP2B6 mRNA] (PMID 21778469)
- Imidazoles inhibits the reaction [6-(4-chlorophenyl)imidazo(2,1-b)(1,3)thiazole-5-carbaldehyde O-(3,4-dichlorobenzyl)oxime results in increased expression of CYP2B6 protein] (PMID 21778469)
- Imidazoles inhibits the reaction [6-(4-chlorophenyl)imidazo(2,1-b)(1,3)thiazole-5-carbaldehyde O-(3,4-dichlorobenzyl)oxime results in increased expression of CYP3A4 mRNA] (PMID 21778469)
- Imidazoles inhibits the reaction [6-(4-chlorophenyl)imidazo(2,1-b)(1,3)thiazole-5-carbaldehyde O-(3,4-dichlorobenzyl)oxime results in increased expression of CYP3A4 protein] (PMID 21778469)
- Imidazoles analog binds to and affects the activity of ESR1 protein (PMID 17352461)
- Imidazoles binds to and results in decreased activity of IDH1 protein mutant form (PMID 25391653)
- 6-(4-chlorophenyl)imidazo(2,1-b)(1,3)thiazole-5-carbaldehyde O-(3,4-dichlorobenzyl)oxime inhibits the reaction [Imidazoles binds to and results in decreased activity of NR1I3 protein alternative form] (PMID 21778469)
- Imidazoles binds to and results in decreased activity of NR1I3 protein alternative form (PMID 20869355, 21778469)
- Imidazoles inhibits the reaction [6-(4-chlorophenyl)imidazo(2,1-b)(1,3)thiazole-5-carbaldehyde O-(3,4-dichlorobenzyl)oxime results in increased activity of NR1I3 protein alternative form] (PMID 21778469)
